Carbamazepine Metabolism Pathway (SMP0000634, PW000610)

Organism: Homo sapiens
Category: Metabolite Pathway / Drug Metabolism

Summary:
Carbamazepine is a drug used in the treatment of epilepsy, bipolar disorder, trigeminal neuralgia, and other psychiatric disorders. Carbamazepine is almost entirely metabolized in the liver, with the primary metabolic pathway being conversion to 10,11-epoxycarbamazepine. Ring hydroxylation to 2-hydroxycarbamazepine and 3-hydroxycarbamazepine represent a minor metabolic route, presumably though a carbamazepine 2,3-epoxide intermediate. Potential bioactivation occurs via CYP3A4-mediated secondary oxidation of 2-hydroxycarbamazepine to the potentially reactive carbamazepine iminoquinone and of 3-hydroxycarbamazepine to form other reactive metabolites. Radicals can also be formed from metabolism of 3-hydroxycarbamazepine by myeloperoxidase. Oxcarbazepine, an anticonvulsant used primarily in the treatment of epilepsy, is converted to 10,11-dihydroxycarbamazepine via 10-hydroxycarbazepine.

Proteins:
Cytochrome P450 3A7 (CYP3A7, P24462); Cytochrome P450 3A4 (CYP3A4, P08684); Cytochrome P450 2B6 (CYP2B6, P20813); Cytochrome P450 3A5 (CYP3A5, P20815); Cytochrome P450 2C8 (CYP2C8, P10632); Cytochrome P450 2C19 (CYP2C19, P33261); Epoxide hydrolase 1 (EPHX1, P07099)

Metabolites:
10,11-Dihydroxycarbamazepine; 10-Hydroxycarbazepine; 2,3-Dihydroxycarbamazepine; 2-Hydroxycarbamazepine; 2-Hydroxyiminostilbene; 3-Hydroxycarbamazepine; Carbamazepine; Carbamazepine 2,3-epoxide; Carbamazepine iminoquinone; Carbamazepine-10,11-epoxide; Carbamazepine-O-quinone; Hydrogen Ion; NAD; NADH; NADP; NADPH; Oxcarbazepine; Oxygen; Water

Reactions:
1. Oxcarbazepine => 10-Hydroxycarbazepine
2. 10-Hydroxycarbazepine => 10,11-Dihydroxycarbamazepine
3. Carbamazepine => Carbamazepine 2,3-epoxide
4. Carbamazepine 2,3-epoxide => 3-Hydroxycarbamazepine
5. Oxygen + NADPH + 3-Hydroxycarbamazepine + Hydrogen Ion => 2,3-Dihydroxycarbamazepine + Water + NADP; catalysed by Cytochrome P450 2C19 (CYP2C19), Cytochrome P450 3A5 (CYP3A5), Cytochrome P450 3A4 (CYP3A4); in Endoplasmic Reticulum Membrane
6. 2,3-Dihydroxycarbamazepine => Carbamazepine-O-quinone
7. Carbamazepine 2,3-epoxide => 2-Hydroxycarbamazepine
8. 2-Hydroxycarbamazepine => 2,3-Dihydroxycarbamazepine
9. 2-Hydroxycarbamazepine => 2-Hydroxyiminostilbene; catalysed by Cytochrome P450 3A7 (CYP3A7), Cytochrome P450 3A4 (CYP3A4)
10. 2-Hydroxyiminostilbene => Carbamazepine iminoquinone
11. NADH + Oxygen + Carbamazepine + Hydrogen Ion => Water + NAD + Carbamazepine-10,11-epoxide; catalysed by Cytochrome P450 3A4 (CYP3A4), Cytochrome P450 2C8 (CYP2C8), Cytochrome P450 3A5 (CYP3A5), Cytochrome P450 2C19 (CYP2C19), Cytochrome P450 3A7 (CYP3A7); EC 1.14.14.1; in Endoplasmic Reticulum Membrane
12. Water + Carbamazepine-10,11-epoxide => 10,11-Dihydroxycarbamazepine; catalysed by Epoxide hydrolase 1 (EPHX1); EC 3.3.2.9; in Endoplasmic Reticulum Membrane
13. Oxygen + Carbamazepine + NADPH + Hydrogen Ion => Water + NADPH + 3-Hydroxycarbamazepine; catalysed by Cytochrome P450 2B6 (CYP2B6), Cytochrome P450 3A4 (CYP3A4), Cytochrome P450 3A7 (CYP3A7); in Endoplasmic Reticulum Membrane

References:
PMID 22080510, PMID 18463199, PMID 16135660, PMID 18463198, PMID 15915352, PMID 11181494, PMID 3460094, PMID 3267210, PMID 2722762, PMID 11137287, PMID 11266076, PMID 11470993, PMID 15190123, PMID 2573390, PMID 11668219, PMID 3500169, PMID 3697070, PMID 8569713, PMID 7811260, PMID 2732228